MNXR134548: chloromuconate cycloisomerase

Reaction: 3-chloro-cis,cis-muconate (MNXM2186) = trans-4-carboxymethylenebut-2-en-4-olide (MNXM732408)
Not balanced or not checked.
EC numbers: 5.5.1.7 (chloromuconate cycloisomerase)

The same reaction in each source database:
- ModelSEED rxn03692: 3-Chloro-cis,cis-muconate = 4-Carboxymethylenebut-2-en-4-olide
